# 1-deoxy-D-xylulose 5-phosphate reductoisomerase (gene DXR, UniProt Q8G7Y7, HMDBP12208); also called DXP reductoisomerase, 1-deoxyxylulose-5-phosphate reductoisomerase, 2-C-methyl-D-erythritol 4-phosphate synthase

Organism: Bifidobacterium longum NCC2705
EC: 1.1.1.267
Specific function: Catalyzes the NADP-dependent rearrangement and reduction of 1-deoxy-D-xylulose-5-phosphate (DXP) to 2-C-methyl-D-erythritol 4-phosphate (MEP).
Domains: DXP_redisom_C (PF08436), DXP_reductoisom (PF02670), DXPR_C (PF13288)

## Associated metabolites
2-C-Methyl-D-erythritol

## Pathways
Biosynthesis of secondary metabolites (map01110); isopentenyl diphosphate biosynthesis via DXP pathway; Terpenoid backbone biosynthesis (map00900)

## Gene Ontology
Biological process: terpenoid biosynthetic process; isopentenyl diphosphate biosynthetic process, methylerythritol 4-phosphate pathway
Molecular function: metal ion binding; NADPH binding; 1-deoxy-D-xylulose-5-phosphate reductoisomerase activity

## References
PMID 12381787